# TOB1 (transducer of ERBB2, 1)

Organism: Homo sapiens
Source: OmniPath curated transcription factor targets

Targets, with the resources that list them (1):
- IL2 (interleukin 2): CollecTRI, TRRUST; PMID 11694881
